Common and distinct activities of TGFB and BMP in C2C12 cells
Runx2 Is a Common Target of Transforming Growth Factor β1 and Bone Morphogenetic Protein 2, and Cooperation between  Runx2 and Smad5 Induces Osteoblast-Specific Gene  Expression in the Pluripotent Mesenchymal  Precursor Cell Line C2C12. Kyeong-Sook Lee, et al. Mol Cell Biol. 2000 Dec;20(23):8783-8792. PMC86511, FIG. 9

A model for the common and distinct activities of TGF-β and BMP in C2C12 cells. Runx2 is an indirect target of the Smad signaling pathway. Induction of Runx2 is essential for the common activities of TGF-β and BMP. Ligand-specific gene expression, however, requires cooperation between Runx2 and receptor-activated Smads (R-Smad).

Candidate Homo sapiens genes, from OCR of the figure and alias matching: SMAD4, SMAD5, SMAD1, SMAD2, SMAD3, RUNX2
